Compound: Artemisin
KEGG compound C09344

[Properties]
- Formula: C15H18O4
- Exact mass: 262.1205
- Mol weight: 262.30

[Classification]
- Lipids > PR  Prenol lipids > PR01 Isoprenoids > PR0103 C15 isoprenoids (sesquiterpenes) > PR010319 Eudesmane sesquiterpenoids
- Phytochemical compounds > Terpenoids > Sesquiterpenoids (C15) > Eudesmanes

[Cross-references]
- CAS: 481-05-0
- PubChem: 11535
- KNApSAcK: C00003221
- NIKKAJI: J14.400B
